apoa2 (ZFIN:ZDB-GENE-030131-1046)
GO-CAM causal activity model. Organism: Danio rerio.

Annotated activities:
- apoa2 acts causally upstream of or within chordate embryonic development [PMID 21212265]
- apoa2 acts causally upstream of or within epiboly involved in gastrulation with mouth forming second [PMID 21212265]
- apoa2 acts causally upstream of or within nuclear division [PMID 21212265]